Subunit: SMARCD1
Organism: Homo sapiens

Complexes listed under this subunit:
BRD7-BAF60A-MEP50 complex: SMARCD1, WDR77, BRD7 [CORUM; PMID 21447565]